Proposed mechanism for Alpha-MG action against fat infiltration of the liver
Alpha-mangostin from mangosteen (Garcinia mangostana Linn.) pericarp extract reduces high fat-diet induced hepatic steatosis in rats by regulating mitochondria function and apoptosis. Shin-Yu Tsai, et al. Nutr Metab (Lond). 2016;13:88. PMC5134003, F4

Proposed mechanism for α-MG action against fat infiltration of the liver. High fat diet in an obesity setting, leads to overload of FFAs in hepatocytes. Consequently, there occurs increased ROS production and lipid peroxidation in the liver, which further damage the antioxidant enzymes and mitochondria. Mitochondrial damage leads to cyt c and Ca2+ release from mitochondria, thereafter cyt c binds to Apaf-1 and activates apoptosis via caspases 9 and 3 factors. Apoptosis implies rapid death of hepatocytes hence reduced clearance of fat deposits. On the other hand, mitochondrial damage in turn leads to a decreased mitochondrial oxidative capacity, including β-oxidation and ATP production, resulting in TG accumulation in the liver. α-MG limits hepatic TG accumulation through enhanced anti-oxidative capacity and hepatic mitochondrial oxidative metabolic capacity and inhibition of mitochondrial pathway of apoptosis, which may confer decreased hepatic steatosis risk. ROS: reactive oxygen species; Ca2+ : calcium ; cyt c : cytochrome c ; TG: triglyceride

Text mining of the figure suggests these Homo sapiens genes: CASP1, CASP6, CASP14, CASP2, CASP5, CASP4, CD36, CASP8, CASP3, TG, CASP12, APAF1, CASP9, CASP10, AMELX, CASP7
